EC 1.2.99.6: carboxylate reductase (BRENDA) (part 1 of 2)
Synonyms: aldehyde ferredoxin oxidoreductase, aldehyde oxidoreductase, aldehyde reductase, AOR, BV-AIDH, Carboxylic acid reductase, Carboxylic acid reductase/aldehyde reductase, Reductase, carboxylate, W-AOR
KEGG pathways: Pyruvate metabolism

Protein in Moorella thermoacetica: studied in [White 1989, Huber 1995, White 1992, Strobl 1992]
Substrates and products in Moorella thermoacetica: Propanal + methyl viologen -> Propanoate + reduced methyl viologen [White 1989, Huber 1995]; 3,4-Dimethoxy-5-hydroxy-benzaldehyde + carbamoyl methyl viologen -> 3,4-Dimethoxy-5-hydroxy-benzoate + reduced carbamoyl methyl viologen [Huber 1995]; 3,5-Dimethoxy-4-hydroxy-benzaldehyde + carbamoyl methyl viologen -> 3,5-Dimethoxy-4-hydroxy-benzoate + reduced carbamoyl methyl viologen [Huber 1995]; 3-Chlorobenzoate + reduced carbamoyl methyl viologen -> 3-Chlorobenzaldehyde + carbamoyl methyl viologen [Huber 1995]; 3-Fluorobenzoate + reduced carbamoyl methyl viologen -> 3-Fluorobenzaldehyde + carbamoyl methyl viologen [Huber 1995]; 3-Hydroxybenzoate + reduced carbamoyl methyl viologen -> 3-Hydroxybenzaldehyde + carbamoyl methyl viologen [Huber 1995]; 3-Methoxybenzoate + reduced carbamoyl methyl viologen -> 3-Methoxybenzaldhyde + carbamoyl methyl viologen [Huber 1995]; 3-Methylbenzoate + reduced carbamoyl methyl viologen -> 3-Methylbenzaldehyde + carbamoyl methyl viologen [Huber 1995]; 4-(Hydroxymethyl)benzoate + reduced carbamoyl methyl viologen -> 4-(Hydroxymethyl)benzaldehyde + carbamoyl methyl viologen [Huber 1995]; 4-Chlorobenzoate + reduced carbamoyl methyl viologen -> 4-Chlorobenzaldehyde + carbamoyl methyl viologen [Huber 1995]; 4-Fluorobenzoate + reduced carbamoyl methyl viologen -> 4-Fluorobenzaldehyde + carbamoyl methyl viologen [Huber 1995]; 4-Hydroxy-3-methoxy-benzaldehyde + carbamoyl methyl viologen -> 4-Hydroxy-3-methoxy-benzoate + reduced carbamoyl methyl viologen [Huber 1995]; 4-Hydroxybenzaldehyde + carbamoyl methyl viologen -> 4-Hydroxybenzoate + reduced carbamoyl methyl viologen (r) [Huber 1995]; 4-Methoxybenzaldehyde + benzyl viologen -> 4-Methoxybenzoate + reduced carbamoyl methyl viologen [Huber 1995]; 4-Methylbenzoate + reduced carbamoyl methyl viologen -> 4-Methylbenzaldehyde + carbamoyl methyl viologen [Huber 1995]; 5-Phenyl-2,4-pentadienate + reduced carbamoyl methyl viologen -> ? + carbamoyl methyl viologen [Huber 1995]; Acetaldehyde + carbamoyl methyl viologen -> acetate + reduced carbamoyl methyl viologen (r) [Huber 1995]; Benzaldehyde + carbamoyl methyl viologen -> Benzoate + reduced carbamoyl methyl viologen (r) [Huber 1995]; Butanal + NH2CO-methyl viologen -> Butanoate + reduced NH2CO-methyl viologen [Huber 1995]; Cinnamaldehyde + carbamoyl methyl viologen -> Cinnamate + reduced carbamoyl methyl viologen (r) [Huber 1995]; Indoleacetaldehyde + benzyl viologen -> Indoleacetate + reduced benzyl viologen [Huber 1995]
Substrates and products in Moorella thermoacetica: Methanal + carbamoyl methyl viologen -> Formate + reduced methyl viologen [Huber 1995]; Propanal + NH2CO-methyl viologen -> Propanoate + reduced carbamoyl methyl viologen (r) [Huber 1995]; Pyridine 4-carboxylate + reduced carbamoyl methyl viologen -> Pyridine 4-carboxaldehyde + carbamoyl methyl viologen [Huber 1995]; terephthalaldehyde + carbamoyl methyl viologen -> terephthalate + reduced carbamoyl methyl viologen (r) [Huber 1995]; in contast to the dimeric enzyme form the heptameric enzyme form also catalyzes the reversible reduction of the oxidized carbamoyl methyl viologen with NADPH [Strobl 1992]
Cofactors in Moorella thermoacetica: FAD (the heptameric enzyme form contains 1.7 mol of FAD per mol of enzyme, seems to be a component of the gamma-subunit) [Strobl 1992]; pterin (the dimeric enzyme form contains 0.8-1.1 mol of pterine per mol of enzyme) [Strobl 1992]; pterin (the heptameric enzyme form contains 2.5 mol of pterine per mol of enzyme) [Strobl 1992]
Metals and ions in Moorella thermoacetica: Tungsten (contains 2.3 mol tungsten per mol of enzyme) [White 1989]; Iron (the heptameric enzyme form contains 75-90 mol of iron per mol of enzyme) [Strobl 1992]; Iron (the dimeric enzyme form contains 25-33 mol of iron per mol of enzyme) [Strobl 1992]; Tungsten (the heptameric enzyme form contains 3.4 mol of tungsten per mol of enzyme) [Strobl 1992]; Tungsten (the dimeric form contains 0.8 mol of tungsten per mol of enzyme) [Strobl 1992]
Inhibitors (-) in Moorella thermoacetica: 2-Hydroxypyridine-5-carboxylate [Huber 1995]
KM in Moorella thermoacetica: 0.005 mM for 4-methoxybenzaldehyde (terephthalaldehyde, with carbamoyl methyl viologen as cosubstrate) [Huber 1995]; 0.005 mM for 4-methoxybenzaldehyde (with carbamoyl methyl viologen as cosubstrate) [Huber 1995]; 0.006 mM for Butanal (with carbamoyl methyl viologen as cosubstrate) [Huber 1995]; 0.008 mM for propanal (with carbamoyl methyl viologen as cosubstrate) [Huber 1995]; 0.009 mM for benzaldehyde (with carbamoyl methyl viologen as cosubstrate) [Huber 1995]; 0.01 mM for ES-1 ferredoxin (acetaldehyde, with carbamoyl methyl viologen as cosubstrate) [Huber 1995]; 0.012 mM for cinnamaldehyde (with carbamoyl methyl viologen as cosubstrate) [Huber 1995]; 0.02 mM for benzaldehyde (3,4-dimethoxy-5-hydroxybenzaldehyde, with carbamoyl methyl viologen as cosubstrate) [Huber 1995]; 0.03 mM for reduced carbamoyl methyl viologen (with propanoate as cosubstrate) [Huber 1995]; 0.05 mM for Indoleacetaldehyde (reduced carbamoyl methyl viologen, with benzoate as cosubstrate) [Huber 1995]; 0.1 mM for 5-Phenyl-2,4-pentadienate (with reduced carbamoyl methyl viologen as cosubstrate) [Huber 1995]; 0.16 mM for reduced carbamoyl methyl viologen (with benzoate as cosubstrate) [Huber 1995]; 1 mM for 4-Chlorobenzoate (with reduced carbamoyl methyl viologen as cosubstrate) [Huber 1995]; 1.6 mM for methanal (with carbamoyl methyl viologen as cosubstrate) [Huber 1995]; 1.6 mM for methanal (4-fluorobenzoate, with reduced carbamoyl methyl viologen as cosubstrate) [Huber 1995]; 1.6 mM for methanal (4-methoxybenzoate, with reduced carbamoyl methyl viologen as cosubstrate) [Huber 1995]; 1.7 mM for cinnamate (with reduced carbamoyl methyl viologen as cosubstrate) [Huber 1995]; 2.4 mM for 3-chlorobenzoate (with reduced carbamoyl methyl viologen as cosubstrate) [Huber 1995]; 2.9 mM for methyl viologen (3-methoxybenzoate, with reduced carbamoyl methyl viologen as cosubstrate) [Huber 1995]; 3 mM for 4-hydroxy-3-methoxybenzaldehyde (with carbamoyl methyl viologen as cosubstrate) [Huber 1995]; 3 mM for 4-hydroxy-3-methoxybenzaldehyde (4-methylbenzoate, with reduced carbamoyl methyl viologen as cosubstrate) [Huber 1995]; 3.5 mM for 3-Fluorobenzoate (with reduced carbamoyl methyl viologen as cosubstrate) [Huber 1995]; 4 mM for terephthalate (with reduced carbamoyl methyl viologen as cosubstrate) [Huber 1995]; 5.6 mM for acetate (with reduced carbamoyl methyl viologen as cosubstrate) [Huber 1995]; 6.1 mM for 3-methylbenzoate (with reduced carbamoyl methyl viologen as cosubstrate) [Huber 1995]
KM in Moorella thermoacetica: 6.3 mM for propanoate (with reduced carbamoyl methyl viologen as cosubstrate) [Huber 1995]; 8 mM for 4-(hydroxymethyl)benzoate (with reduced carbamoyl methyl viologen as cosubstrate) [Huber 1995]; 10 mM for 3,5-dimethoxy-4-hydroxybenzaldehyde (with carbamoyl methyl viologen as cosubstrate) [Huber 1995]; 12 mM for 4-hydroxybenzaldehyde (with carbamoyl methyl viologen as cosubstrate) [Huber 1995]; 31 mM for benzoate (with reduced carbamoyl methyl viologen as cosubstrate, pH 4.5) [Huber 1995]; 53 mM for benzoate (with reduced carbamoyl methyl viologen as cosubstrate, pH 5.5) [Huber 1995]; 78 mM for 3-hydroxybenzoate (with reduced carbamoyl methyl viologen as cosubstrate) [Huber 1995]; 78 mM for 3-hydroxybenzoate (pyridine-4-carboxylate, with reduced carbamoyl methyl viologen as cosubstrate) [Huber 1995]; 130 mM for 4-hydroxybenzoate (with reduced carbamoyl methyl viologen as cosubstrate) [Huber 1995]
Specific activity in Moorella thermoacetica: 11.8 µmol/min/mg [White 1989]
Source tissue in Moorella thermoacetica: culture condition:sulfate-grown cell (activity in the crude extract is about 100times increased if 0.010 mM tungstate and a sulfur source in adition to sulfate is given to the growth medium) [White 1989]
Subunits in Moorella thermoacetica: dimer (1 * 14000, beta, + 1 * 64000, alpha, enzyme exists in a dimeric and a heptameric form, SDS-PAGE) [Strobl 1992]; heptamer (3 * 14000, + 1 * 43000, gamma, + 3 * 64000, alpha, enzyme exists in a dimeric and a heptameric form, SDS-PAGE) [Strobl 1992]
Molecular weight in Moorella thermoacetica: 220000-260000 Da (gel filtration) [White 1989]; 14000 Da (1 * 14000, beta, + 1 * 64000, alpha, enzyme exists in a dimeric and a heptameric form, SDS-PAGE) [Strobl 1992]; 14000 Da (3 * 14000, + 1 * 43000, gamma, + 3 * 64000, alpha, enzyme exists in a dimeric and a heptameric form, SDS-PAGE) [Strobl 1992]; 43000 Da (3 * 14000, + 1 * 43000, gamma, + 3 * 64000, alpha, enzyme exists in a dimeric and a heptameric form, SDS-PAGE) [Strobl 1992]; 64000 Da (1 * 14000, beta, + 1 * 64000, alpha, enzyme exists in a dimeric and a heptameric form, SDS-PAGE) [Strobl 1992]; 64000 Da (3 * 14000, + 1 * 43000, gamma, + 3 * 64000, alpha, enzyme exists in a dimeric and a heptameric form, SDS-PAGE) [Strobl 1992]; 86000 Da (dimeric form: alpha,beta, gel filtration) [Strobl 1992]; 300000 Da (heptameric form: alpha3,beta3,gamma, gel filtration) [Strobl 1992]
pH optimum in Moorella thermoacetica: 4.1 (4-fluorobenzoate) [Huber 1995]; 4.4-4.7 (benzoate and reduced carbamoyl methyl viologen as substrate) [Huber 1995]; 4.7 (propanoate and reduced carbamoyl methyl viologen as substrate) [Huber 1995]; 4.7 (4-methoxybenzoate) [Huber 1995]; 4.7 (4-methoxybenzoate and reduced carbamoyl methyl viologen as substrate) [Huber 1995]
pH range in Moorella thermoacetica: 3.9-4.1 (pH 3.9: 80% of maximal activity, pH 4.1: optimum, 4-fluorobenzoate and reduced carbamoyl methyl viologen as substrates) [Huber 1995]; 3.9-4.7 (pH 3.9: 55% of maximal activity, pH 4.7: optimum, 4-methoxybenzoate and reduced carbamoyl methyl viologen as substrates) [Huber 1995]; 3.9-4.7 (pH 3.9: 55% of maximal activity, pH 4.3-4.7: optimum) [Huber 1995]; 4.7-5.5 (pH 4.7: optimum, pH 5.5: 20% of maximal activity, propanoate reduced carbamoyl methyl viologen as substrates) [Huber 1995]
Temperature optimum in Moorella thermoacetica: 46 °C (at pH 4.5) [Huber 1995]; 51 °C (propanoate as substrate, pH 4.8) [Huber 1995]
Temperature range in Moorella thermoacetica: 51-71 °C (51°C: optimum, 71°C: about 60% of maximal activity, propanoate and reduced carbamoyl methyl viologen as substrates) [Huber 1995]
Oxidation stability in Moorella thermoacetica: extremely labile in presence of O2, 40% loss of activity after 2 min when stirred in air [White 1989]
Organism in Moorella thermoacetica: no activity in Butyribacterium methylotrophicum [White 1992]

Protein in Thermococcus sp.: studied in [Heider 1995]
Natural substrates and products in Thermococcus sp.: the enzyme possibly functions to oxidize aldehydes generated during amino acid catabolism, it is also possible that the enzyme generates aldehydes from organic acids produced by fermentation [Heider 1995]
Substrates and products in Thermococcus sp.: Acetaldehyde + benzyl viologen -> acetate + reduced benzyl viologen (r) [Heider 1995]; Benzaldehyde + benzyl viologen -> Benzoate + reduced benzyl viologen [Heider 1995]; Crotonaldehyde + benzyl viologen -> E-2-Butenoate + reduced benzyl viologen (at less than 1% of the activity with benzyl viologen) [Heider 1995]; Crotonaldehyde + ES-1 ferredoxin -> Crotonate + reduced ES-1 ferredoxin [Heider 1995]; Crotonaldehyde + methyl viologen -> Crotonate + reduced methyl viologen [Heider 1995]; Glyceraldehyde + benzyl viologen -> Glycerate + reduced benzyl viologen [Heider 1995]; Indoleacetaldehyde + benzyl viologen -> Indoleacetate + reduced benzyl viologen [Heider 1995]; Isovaleraldehyde + benzyl viologen -> Isovalerate + reduced benzyl viologen [Heider 1995]; Methanal + benzyl viologen -> Formate + reduced benzyl viologen [Heider 1995]; Phenylacetaldehyde + benzyl viologen -> Phenylacetate + reduced benzyl viologen [Heider 1995]; Propanal + benzyl viologen -> Propanoate + reduced benzyl viologen [Heider 1995]; Salicylaldehyde + benzyl viologen -> Salicylate + reduced benzyl viologen [Heider 1995]
Cofactors in Thermococcus sp.: molybdopterin (enzyme contains molybdopterin) [Heider 1995]
Metals and ions in Thermococcus sp.: Ca2+ (the enzyme contains 0.7 gatom of Ca per mol of enzyme) [Heider 1995]; Iron (enzyme contains 3.6 gatom Fe per mol of enzyme) [Heider 1995]; Iron (contains a single [4Fe-4S]+cluster with an S = 3/2 ground state) [Heider 1995]; Mg2+ (enzyme contains 1.1 gatom of Mg per mol of enzyme) [Heider 1995]; Tungsten (enzyme contains 0.9 gatom of tungsten per mol of enzyme) [Heider 1995]; Zn2+ (the enzyme contains 0.2 gatom of Zn per mol of enzyme) [Heider 1995]
Inhibitors (-) in Thermococcus sp.: 2,2'-bipyridyl [Heider 1995]; acetaldehyde (5 mM, 50% inhibition) [Heider 1995]; AsO2- [Heider 1995]; CN- (relatively insensitive, 10% inhibition after 1 with 8 mM) [Heider 1995]; iodoacetate [Heider 1995]; Isovaleraldehyde (4 mM, 50% inhibition) [Heider 1995]; PCMB [Heider 1995]; phenylacetaldehyde (7 mM, 50% inhibition) [Heider 1995]; ZnCl2 [Heider 1995]
KM in Thermococcus sp.: 0.01 mM for ES-1 ferredoxin (with crotonaldehyde as cosubstrate, at 85°C) [Heider 1995]; 0.016 mM for acetaldehyde (with benzyl viologen as cosubstrate, at 85°C) [Heider 1995]; 0.028 mM for Isovaleraldehyde (with benzyl viologen as cosubstrate, at 85°C) [Heider 1995]; 0.05 mM for Indoleacetaldehyde (with benzyl viologen as cosubstrate, at 85°C) [Heider 1995]; 0.057 mM for benzaldehyde (with benzyl viologen as cosubstrate, at 85°C) [Heider 1995]; 0.065 mM for Salicylaldehyde (with benzyl viologen as cosubstrate, at 85°C) [Heider 1995]; 0.076 mM for phenylacetaldehyde (with benzyl viologen as cosubstrate, at 85°C) [Heider 1995]; 0.13 mM for crotonaldehyde (with benzyl viologen as cosubstrate, at 45°C) [Heider 1995]; 0.136 mM for crotonaldehyde (with benzyl viologen as cosubstrate, at 85°C) [Heider 1995]; 0.15 mM for propanal (with benzyl viologen as cosubstrate, at 85°C) [Heider 1995]; 0.169 mM for benzyl viologen (with crotonaldehyde as cosubstrate, at 85°C) [Heider 1995]; 0.196 mM for glyceraldehyde (with benzyl viologen as cosubstrate, at 45°C) [Heider 1995]; 1.422 mM for methanal (with benzyl viologen as cosubstrate, at 85°C) [Heider 1995]; 1.8 mM for acetate (with methylviologen as cosubstrate) [Heider 1995]; 2.9 mM for methyl viologen (with crotonaldehyde as cosubstrate) [Heider 1995]
kcat in Thermococcus sp.: 1.6 s-1 for acetaldehyde (with methyl viologen as cosubstrate) [Heider 1995]; 10.5 s-1 for glyceraldehyde (with benzyl viologen as cosubstrate, at 45°C) [Heider 1995]; 13 s-1 for Salicylaldehyde (with benzyl viologen as cosubstrate, at 85°C) [Heider 1995]; 22 s-1 for crotonaldehyde (with benzyl viologen as cosubstrate, at 45°C) [Heider 1995]; 55 s-1 for indolecetaldehyde (with benzyl viologen as cosubstrate, at 85°C) [Heider 1995]; 62 s-1 for methyl viologen (with crotonaldehyde as cosubstrate, at 85°C) [Heider 1995]; 250 s-1 for benzyl viologen (with crotonaldehyde as cosubstrate, at 85°C) [Heider 1995]; 269 s-1 for crotonaldehyde (with benzyl viologen as cosubstrate, at 85°C) [Heider 1995]; 270 s-1 for ES-1 ferredoxin (with crotonaldehyde as cosubstrate, at 85°C) [Heider 1995]; 272 s-1 for Isovaleraldehyde (with benzyl viologen as cosubstrate, at 85°C) [Heider 1995]; 343 s-1 for acetaldehyde (with benzyl viologen as cosubstrate, at 85°C) [Heider 1995]; 720 s-1 for benzaldehyde (with benzyl viologen as cosubstrate, at 85°C) [Heider 1995]; 950 s-1 for methanal (with benzyl viologen as cosubstrate, at 85°C) [Heider 1995]; 960 s-1 for phenylacetaldehyde (with benzyl viologen as cosubstrate, at 85°C) [Heider 1995]; 1100 s-1 for propanal (with benzyl viologen as cosubstrate, at 85°C) [Heider 1995]
Specific activity in Thermococcus sp.: 221 µmol/min/mg [Heider 1995]
Source tissue in Thermococcus sp.: culture condition:ethanol-grown cell [Heider 1995]
Subunits in Thermococcus sp.: dimer (2 * 67000, SDS-PAGE) [Heider 1995]
Molecular weight in Thermococcus sp.: 67000 Da (2 * 67000, SDS-PAGE) [Heider 1995]; 105000 Da (gel filtration) [Heider 1995]
pH optimum in Thermococcus sp.: 8 (around, at 80 C, with benzyl viologen and crotonaldehyde as substrate) [Heider 1995]
Temperature optimum in Thermococcus sp.: 85 °C [Heider 1995]
Thermal stability in Thermococcus sp.: 70 °C (enzyme concentration 2.0 mg/ml, 50% loss of activity after 5 min) [Heider 1995]; 85 °C (enzyme concentration 2.0 mg/ml, 50% loss of activity after 1 min) [Heider 1995]
Oxidation stability in Thermococcus sp.: extremely sensitive to inactivation by O2. The extent of inactivation is greatly dependent on the temperature of incubation [Heider 1995]

Protein in Clostridium formicaceticum: contains a tungsten-containing enzyme and a molybdenum-containing enzyme [Huber 1994]; studied in [White 1991]
Reaction and mechanism in Clostridium formicaceticum: An aldehyde + acceptor + H2O = a carboxylate + reduced acceptor (bi uni uni bi mechanism) [Huber 1994]
Substrates and products in Clostridium formicaceticum: acetaldehyde + methyl viologen + H2O <=> acetate + reduced methyl viologen [Huber 1994]; Benzaldehyde + carbamoyl methyl viologen -> Benzoate + reduced carbamoyl methyl viologen [Huber 1994]; Butanal + NH2CO-methyl viologen -> Butanoate + reduced NH2CO-methyl viologen [Huber 1994]; Propanal + NH2CO-methyl viologen -> Propanoate + reduced carbamoyl methyl viologen [Huber 1994]; 3-Chlorobenzoate + reduced carbamoyl methyl viologen -> 3-Chlorobenzaldehyde + carbamoyl methyl viologen [White 1991]; 3-Fluorobenzoate + reduced carbamoyl methyl viologen -> 3-Fluorobenzaldehyde + carbamoyl methyl viologen [White 1991]; 3-Hydroxybenzoate + reduced carbamoyl methyl viologen -> 3-Hydroxybenzaldehyde + carbamoyl methyl viologen [White 1991]; 3-Methoxybenzoate + reduced carbamoyl methyl viologen -> 3-Methoxybenzaldhyde + carbamoyl methyl viologen [White 1991]; 3-Methylbenzoate + reduced carbamoyl methyl viologen -> 3-Methylbenzaldehyde + carbamoyl methyl viologen [White 1991]; 4-Chlorobenzoate + reduced carbamoyl methyl viologen -> 4-Chlorobenzaldehyde + carbamoyl methyl viologen [White 1991]; 4-Fluorobenzoate + reduced carbamoyl methyl viologen -> 4-Fluorobenzaldehyde + carbamoyl methyl viologen [White 1991]; 4-Hydroxybenzoate + reduced carbamoyl methyl viologen -> 4-Hydroxybenzaldehyde + carbamoyl methyl viologen [White 1991]; 4-Methoxybenzoate + reduced carbamoyl methyl viologen -> 4-Methoxybenzaldehyde + carbamoyl methyl viologen [White 1991]; 4-Methylbenzoate + reduced carbamoyl methyl viologen -> 4-Methylbenzaldehyde + carbamoyl methyl viologen [White 1991]; Benzaldehyde + carbamoyl methyl viologen -> Benzoate + reduced carbamoyl methyl viologen (only reverse reaction described) [White 1991]; Butanal + NH2CO-methyl viologen -> Butanoate + reduced NH2CO-methyl viologen (only reverse reaction described) [White 1991]; Propanal + benzyl viologen -> Propanoate + reduced benzyl viologen (only reverse reaction described) [White 1991]; Propanal + methyl viologen -> Propanoate + reduced methyl viologen (only reverse reaction described) [White 1991]; Propanal + NH2CO-methyl viologen -> Propanoate + reduced carbamoyl methyl viologen (only reverse reaction described) [White 1991]; Propanal + reduced 1,1',2,2'-tetramethylviologen -> Propanoate + 1,1',2,2'-tetramethylviologen [White 1991]
Cofactors in Clostridium formicaceticum: molybdopterin (the tungsten-containing enzyme is bound to the mononucleotide form of the molybdopterin cofactor) [Huber 1994]; pterin (contains 1.6 mol of pterin-6-carboxylic acid per mol of enzyme) [White 1991]
Metals and ions in Clostridium formicaceticum: Iron (contains 11 mol of iron per mol of enzyme) [White 1991]; Tungsten (contains 1.4 mol of tungsten per mol of enzyme) [White 1991]
Inhibitors (-) in Clostridium formicaceticum: Chloralhydrate (tungsten-containing enzyme) [Huber 1994]; CN- (inactivates tungsten-containing enzyme, molybdenum-containing enzyme is insensitive) [Huber 1994]; K3Fe(CN)6 (tungsten-containing enzyme and molybdenum-containing enzyme) [Huber 1994]
KM in Clostridium formicaceticum: 0.0014 mM for benzaldehyde [Huber 1994]; 0.002 mM for Butanal [Huber 1994]; 0.0055 mM for propanal [Huber 1994]; 0.015 mM for acetaldehyde (with NH2CO-methyl viologen as cosubstrate, molybdenum-containing enzyme) [Huber 1994]; 0.022 mM for Butanal (with NH2CO-methyl viologen as cosubstrate, tungsten-containing enzyme) [Huber 1994]; 0.8 mM for Butanoate [White 1991]; 1.2 mM for 4-Chlorobenzoate [White 1991]; 1.4 mM for 4-Fluorobenzoate [White 1991]; 2.1 mM for 4-Methoxybenzoate [White 1991]; 3.8 mM for 3-chlorobenzoate [White 1991]; 5 mM for 4-Methylbenzoate [White 1991]; 6.3 mM for propanoate (3-fluorobenzoate) [White 1991]; 6.4 mM for propanoate [White 1991]; 12.8 mM for 3-methylbenzoate [White 1991]; 16.7 mM for benzoate [White 1991]; 44.9 mM for 3-Methoxybenzoate [White 1991]; 50.4 mM for 3-hydroxybenzoate [White 1991]; 382 mM for 4-hydroxybenzoate [White 1991]
Subunits in Clostridium formicaceticum: dimer (2 * 67000, SDS-PAGE) [White 1991]
Molecular weight in Clostridium formicaceticum: 67000 Da (2 * 67000, SDS-PAGE) [White 1991]; 125000 Da (gel filtration) [White 1991]
pH optimum in Clostridium formicaceticum: 6 (carboxylate reductase activity, tungsten-containing enzyme) [Huber 1994]; 6 (reduction of propanoate or benzoate) [White 1991]; 9 (butanal and NH2-CO-methyl viologen as substrates) [White 1991]
pH range in Clostridium formicaceticum: 6-7 (pH 6.0: optimum, pH 7.0: 25% of maximal activity, reduction of propanoate or benzoate) [White 1991]; 8-10 (about 90% of maximal activity, butanal and NH2-CO-methyl viologen as substrates) [White 1991]
Temperature optimum in Clostridium formicaceticum: 40 °C (aldehyde dehydrogenation) [White 1991]
Temperature range in Clostridium formicaceticum: 30-50 °C (60% of maximal activity at 30°C and 50°C, inactive at 60°C, aldehyde dehydrogenation) [White 1991]
Oxidation stability in Clostridium formicaceticum: the tungsten-containing enzyme is very sensitive to O2 especially in the reduced state, the reduced enzyme loses 80% of the activity after 10 min. The molybdenum-containing enzyme shows only moderate O2 sensitivity [Huber 1994]; 22% loss of activity after 5 min in air, at 4°C [White 1991]

Protein in Megalodesulfovibrio gigas: studied in [Hensgens 1995]; enzyme encapsulated in reverse micelles [Andrade 2003]
Substrates and products in Megalodesulfovibrio gigas: 4-Methoxybenzaldehyde + benzyl viologen -> 4-Methoxybenzoate + reduced carbamoyl methyl viologen (at 19% of the activity relative to acetaldehyde) [Hensgens 1995]; Acetaldehyde + 2,6-dichlorophenol-indophenol -> acetate + reduced 2,6-dichlorophenol-indophenol (at 1.3% of the activity relative to benzyl viologen) [Hensgens 1995]; Acetaldehyde + 3-(4',5'-dimethylthiazol-2-yl)-2,4-diphenyltetrazolium bromide -> acetate + reduced 3-(4',5'-dimethylthiazol-2-yl)-2,4-diphenyltetrazolium bromide (at 5% of the activity relative to benzyl viologen) [Hensgens 1995]; Acetaldehyde + benzyl viologen -> acetate + reduced benzyl viologen [Hensgens 1995]; Acetaldehyde + methyl viologen -> acetate + reduced methyl viologen (at 19% of the activity relative to benzyl viologen) [Hensgens 1995]; Benzaldehyde + benzyl viologen -> Benzoate + reduced benzyl viologen (at 93% of the activity relative to acetaldehyde) [Hensgens 1995]; Butyraldehyde + benzyl viologen -> Butanoate + reduced benzyl viologen (at 16% of the activity relative to acetaldehyde) [Hensgens 1995]; Furfural + benzyl viologen -> 2-Furancarboxylic acid + reduced benzyl viologen (at 77% of the activity relative to acetaldehyde) [Hensgens 1995]; Glutaraldehyde + benzyl viologen -> Glutarate + reduced benzyl viologen (at 16% of the activity relative to acetaldehyde) [Hensgens 1995]; Glycolaldehyde + benzyl viologen -> Glycolate + reduced benzyl viologen (at 23% of the activity relative to acetaldehyde) [Hensgens 1995]; Hexanal + benzyl viologen -> Hexanoate + reduced benzyl viologen (at 6% of the activity relative to acetaldehyde) [Hensgens 1995]; Methanal + benzyl viologen -> Formate + reduced benzyl viologen (at 16% of the activity relative to acetaldehyde) [Hensgens 1995]; Pentanal + benzyl viologen -> Pentanoate + reduced benzyl viologen (at 9% of the activity relative to acetaldehyde) [Hensgens 1995]; Phenylacetaldehyde + benzyl viologen -> Phenylacetate + reduced benzyl viologen (at 31% of the activity relative to acetaldehyde) [Hensgens 1995]; Propanal + benzyl viologen -> Propanoate + reduced benzyl viologen (at 117% of the activity relative to acetaldehyde) [Hensgens 1995]; Salicylaldehyde + benzyl viologen -> Salicylate + reduced benzyl viologen (at 14% of the activity relative to acetaldehyde) [Hensgens 1995]; benzaldehyde + 2,6-dichlorophenol indophenol -> benzoate + reduced 2,6-dichlorophenol indophenol [Andrade 2003]; decylaldehyde + 2,6-dichlorophenol indophenol -> decanoate + reduced 2,6-dichlorophenol indophenol [Andrade 2003]
Substrates and products in Megalodesulfovibrio gigas: octanal + 2,6-dichlorophenol indophenol -> octanoate + reduced 2,6-dichlorophenol indophenol [Andrade 2003]
Cofactors in Megalodesulfovibrio gigas: molybdopterin (enzyme contains molybdopterin) [Hensgens 1995]
Metals and ions in Megalodesulfovibrio gigas: Iron (contains 4.8 gatom of Fe per mol of subunit) [Hensgens 1995]; Iron (possibly contains a [4Fe-4S]1+cluster) [Hensgens 1995]; K+ (stimulates, optimal concentration: 10 mM) [Hensgens 1995]; Tungsten (enzyme contains 0.68 gatom of tungsten per mol of subunit) [Hensgens 1995]
Inhibitors (-) in Megalodesulfovibrio gigas: AsO2- [Hensgens 1995]; CN- [Hensgens 1995]; iodoacetate [Hensgens 1995]; methanol [Hensgens 1995]
KM in Megalodesulfovibrio gigas: 0.0108 mM for propanal (with benzyl viologen as cosubstrate) [Hensgens 1995]; 0.0125 mM for acetaldehyde (with benzyl viologen as cosubstrate) [Hensgens 1995]; 0.02 mM for benzaldehyde (with benzyl viologen as cosubstrate) [Hensgens 1995]; 0.0308 mM for furfural (with benzyl viologen as cosubstrate) [Hensgens 1995]; 0.55 mM for benzyl viologen [Hensgens 1995]
kcat in Megalodesulfovibrio gigas: 0.8 s-1 for octaldehyde (25°C, pH 8.0, enzyme in aqueous solution) [Andrade 2003]; 1.19 s-1 for decylaldehyde (25°C, pH 8.0, enzyme in aqueous solution) [Andrade 2003]; 1.2 s-1 for octaldehyde (25°C, pH 8.0, enzyme in sodium bis(2-ethylhexyl) sulfosuccinate reverse micelles, hydratation degree 26) [Andrade 2003]; 1.22 s-1 for decylaldehyde (25°C, pH 8.0, enzyme in sodium bis(2-ethylhexyl) sulfosuccinate reverse micelles, hydratation degree 26) [Andrade 2003]; 1.25 s-1 for benzaldehyde (25°C, pH 8.0, enzyme in sodium bis(2-ethylhexyl) sulfosuccinate reverse micelles, hydratation degree 26) [Andrade 2003]; 1.35 s-1 for benzaldehyde (25°C, pH 8.0, enzyme in aqueous solution) [Andrade 2003]
Specific activity in Megalodesulfovibrio gigas: 38.5 µmol/min/mg [Hensgens 1995]
Localisation in Megalodesulfovibrio gigas: cytoplasm (may catalyze reaction of substrates incorporated into a cell membrane) [Andrade 2003]
Subunits in Megalodesulfovibrio gigas: dimer (2 * 62000, SDS-PAGE) [Hensgens 1995]; enzyme is a homodimeric protein of 200 kDa which can dissociate to stable monomers when encapsulated in reverse micelles, sedimentation studies [Andrade 2003]
Molecular weight in Megalodesulfovibrio gigas: 62000 Da (2 * 62000, SDS-PAGE) [Hensgens 1995]; 120000-126000 Da (gel filtration) [Hensgens 1995]
pH optimum in Megalodesulfovibrio gigas: 8 (broad, with benzyl viologen and acetaldehyde as substrates) [Hensgens 1995]
Temperature optimum in Megalodesulfovibrio gigas: 48 °C (and above) [Hensgens 1995]
Thermal stability in Megalodesulfovibrio gigas: 65 °C (decrease of activity after 3 min) [Hensgens 1995]
Oxidation stability in Megalodesulfovibrio gigas: unstable to air [Hensgens 1995]

Protein in Peptoclostridium acidaminophilum: studied in [Rauh 2004]
Substrates and products in Peptoclostridium acidaminophilum: acetaldehyde + benzyl viologen -> acetic acid + reduced benzyl viologen [Rauh 2004]; benzaldehyde + benzyl viologen -> benzoic acid + reduced benzyl viologen (96% of activity compared to acetaldehyde) [Rauh 2004]; Butyraldehyde + benzyl viologen -> Butanoate + reduced benzyl viologen (101% of activity compared to acetaldehyde) [Rauh 2004]; crotonaldehyde + benzyl viologen -> crotonic acid + reduced benzyl viologen (47% of activity compared to acetaldehyde) [Rauh 2004]; DL-glyceraldehyde + benzyl viologen -> alpha,beta-dihydroxypropionic acid + reduced benzyl viologen (9% of activity compared to acetaldehyde) [Rauh 2004]; formaldehyde + benzyl viologen -> formic acid + reduced benzyl viologen (2% of activity compared to acetaldehyde) [Rauh 2004]; glutaraldehyde + benzyl viologen -> glutaric acid + reduced benzyl viologen (19% of activity compared to acetaldehyde) [Rauh 2004]; glyoxylate + benzyl viologen -> oxalic acid + reduced benzyl viologen (6% of activity compared to acetaldehyde) [Rauh 2004]; isovaleraldehyde + benzyl viologen -> isopentanoic acid + reduced benzyl viologen (66% of activity compared to acetaldehyde) [Rauh 2004]; phenylacetaldehyde + benzyl viologen -> phenylacetic acid + reduced benzyl viologen (20% of activity compared to acetaldehyde) [Rauh 2004]; propionaldehyde + benzyl viologen -> propionic acid + reduced benzyl viologen (119% of activity compared to acetaldehyde) [Rauh 2004]; salicylaldehyde + benzyl viologen -> salicylic acid + reduced benzyl viologen (4% of activity compared to acetaldehyde) [Rauh 2004]
KM in Peptoclostridium acidaminophilum: 0.0073 mM for benzaldehyde [Rauh 2004]; 0.012 mM for Butyraldehyde [Rauh 2004]; 0.016 mM for DL-glyceraldehyde [Rauh 2004]; 0.017 mM for propionaldehyde [Rauh 2004]; 0.019 mM for acetaldehyde [Rauh 2004]; 0.033 mM for Isovaleraldehyde [Rauh 2004]; 0.067 mM for phenylacetaldehyde [Rauh 2004]; 0.084 mM for Glutaraldehyde [Rauh 2004]
Specific activity in Peptoclostridium acidaminophilum: 19.6 µmol/min/mg (34°C, pH 8.5) [Rauh 2004]
Subunits in Peptoclostridium acidaminophilum: monomer (1 * 67000, SDS-PAGE) [Rauh 2004]
Molecular weight in Peptoclostridium acidaminophilum: 65000 Da (gel filtration) [Rauh 2004]; 67000 Da (1 * 67000, SDS-PAGE) [Rauh 2004]
Purification in Peptoclostridium acidaminophilum: using strict anaerobic conditions [Rauh 2004]

References:
[Heider 1995] Heider, J.; Ma, K.; Adams, M.W.W. Purification, characterization, and metabolic function of tungsten-containing aldehyde ferredoxin oxidoreductase from the hyperthermophilic and proteolytic archaeon Thermococcus strain ES-1 (1995), J. Bacteriol., 177, 4757-4764.
[Hensgens 1995] Hensgens, C.M.H.; Hagen, W.R.; Hansen, T.A. Purification and characterization of a benzylviologen-linked tungsten-containing aldehyde oxidoreductase from Desulfovibrio gigas (1995), J. Bacteriol., 177, 6195-6200.
[White 1989] White, H.; Strobl, G.; Feicht, R.; Simon, H. Carboxylic acid reductase: a new tungsten enzyme catalyses the reduction of non-activated carboxylic acids to aldehydes (1989), Eur. J. Biochem., 184, 89-96.
[Huber 1995] Huber, C.; Skopan, H.; Feicht, R.; White, H.; Simon, H. Pterin cofactor, substrate specificity, and observations on the kinetics of the reversible tungsten-containing aldehyde oxidoreductase from Clostridium thermoaceticum (1995), Arch. Microbiol., 164, 110-118.
[Huber 1994] Huber, C.; Caldeira, J.; Jongejan, J.A.; Simon, H. Further characterization of two different, reversible aldehyde oxidoreductases from Clostridium formicoaceticum, one containing tungsten and the other molybdenum (1994), Arch. Microbiol., 162, 303-309.
[White 1992] White, H.; Simon, H. The role of tungstate and/or molybdate in the formation of aldehyde oxidoreductase in Clostridium thermoaceticum and other acetogens, immunological distances of such enzymes (1992), Arch. Microbiol., 158, 81-84.
[Strobl 1992] Strobl, G.; Feicht, R.; White, H.; Lottspeich, F.; Simon, H. The tungsten-containing aldehyde oxidoreductase from Clostridium thermoaceticum and its complex with a viologen-accepting NADPH oxidoreductase (1992), Biol. Chem. Hoppe-Seyler, 373, 123-132.
[White 1991] White, H.; Feicht, R.; Huber, C.; Lottspeich, F.; Simon, H. Purification and some properties of the tungsten-containing carboxylic acid reductase from Clostridium formicoaceticum (1991), Biol. Chem. Hoppe-Seyler, 372, 999-1005.
[Andrade 2003] Andrade, S.L.A.; Brondino, C.D.; Kamenskaya, E.O.; Levashov, A.V.; Moura, J.J.G. Kinetic behavior of Desulfovibrio gigas aldehyde oxidoreductase encapsulated in reverse micelles (2003), Biochem. Biophys. Res. Commun., 308, 73-78.
[Rauh 2004] Rauh, D.; Graentzdoerffer, A.; Granderath, K.; Andreesen, J.R.; Pich, A. Tungsten-containing aldehyde oxidoreductase of Eubacterium acidaminophilum. Isolation, characterization and molecular analysis (2004), Eur. J. Biochem., 271, 212-219.